Glutamate dehydrogenase

Organism: Arabidopsis thaliana

Subunits
Glutamate dehydrogenase 1 (GDH1, UniProt Q43314), EC 1.4.1.3
Glutamate dehydrogenase 2 (GDH2, UniProt Q38946), EC 1.4.1.3

Reactions catalysed
L-Glutamic acid + NAD + Water => Oxoglutaric acid + NADH + Hydrogen Ion + Ammonium
Oxoglutaric acid + Ammonium + NADPH <=> L-Glutamic acid + Water + NADP